TREML4 (Homo sapiens): relations recorded in Comparative Toxicogenomics Database

TREML4 is affected by S-(1,2-dichlorovinyl)-L-cysteine [PMID 35811015]; benzo[a]pyrene [PMID 27901495]; lipopolysaccharide [PMID 35811015].